H2BC12: pathway-derived functional interactions
Reactome functional interaction network. Organism: Homo sapiens.

H2BC12 is acted on by [catalysis] ATF2.
H2BC12 is acted on by [expression control] BCL3.
H2BC12 is functionally linked, without direction, to [same complex, shared input] CDC73, CTR9, LEO1, PAF1, RNF20, RNF40, RPS27A, RTF1, SKIC8, UBA52, UBB, UBC, UBE2A, UBE2B, WAC.